polyethylene terephthalate degradation

2 reactions in ModelSEED biochemistry, ordered through shared intermediates.

1. unnamed reaction (rxn40702): H2O => 4-[(2-hydroxyethoxy)carbonyl]benzoate. EC 3.1.1.101
2. unnamed reaction (rxn41608): H2O + 4-[(2-hydroxyethoxy)carbonyl]benzoate => H+ + 1,2-Ethanediol + Terephthalate. EC 3.1.1.102; dG'0 -6.1 +/- 0.6 kcal/mol (eQuilibrator)

Classes: Polymeric Compound Degradation; Degradation/Utilization/Assimilation